MNXR122991: cysteine:[ThiI sulfur-carrier protein]-L-cysteine sulfurtransferase desulfurase

Reaction: L-alanine (MNXM1105732) + a [ThiI sulfur-carrier protein]-S-sulfanyl-L-cysteine (MNXM147437) = a [ThiI sulfur-carrier protein]-L-cysteine (MNXM12970) + L-cysteine (MNXM738068)
Mass and charge balanced.
Compounds:
- L-alanine (MNXM1105732; chebi:57972), C3H7NO2, charge 0, SMILES C[C@H]([NH3+])C(=O)[O-]
- a [ThiI sulfur-carrier protein]-S-sulfanyl-L-cysteine (MNXM147437; metacycM:Sulfurylated-ThiI), C3H5NOS2*2, charge 0, SMILES [*]N[C@@H](CSS)C([*])=O
- a [ThiI sulfur-carrier protein]-L-cysteine (MNXM12970; metacycM:Sulfur-Carrier-Proteins-ThiI), C3H5NOS*2, charge 0, SMILES [*]N[C@@H](CS)C([*])=O
- L-cysteine (MNXM738068; chebi:35235), C3H7NO2S, charge 0, SMILES [NH3+][C@@H](CS)C(=O)[O-]
EC numbers: 2.8.1.7 (cysteine desulfurase)

The same reaction in each source database:
- MetaCyc RXN-9787 (cysteine:[ThiI sulfur-carrier protein]-L-cysteine sulfurtransferase desulfurase): L-cysteine + a [ThiI sulfur-carrier protein]-L-cysteine => L-alanine + a [ThiI sulfur-carrier protein]-S-sulfanyl-L-cysteine
- ModelSEED rxn38508 (RXN-9787.d): L-Cysteine + Sulfur-Carrier-Proteins-ThiI = L-Alanine + Sulfurylated-ThiI
